MNXR168525: reaction in the MetaNetX namespace

Reaction: a 1,2-diacyl-sn-glycero-3-phosphocholine + 1-O-alkylglycerol = a monoacyl-sn-glycero-3-phosphocholine + 1-O-alkyl-3-acylglycerol
Not balanced or not checked.
Compounds:
- a 1,2-diacyl-sn-glycero-3-phosphocholine (MNXM1364390; chebi:57643), C10H18NO8P*2, charge 0, SMILES [*]C(=O)OC[C@H](COP(=O)([O-])OCC[N+](C)(C)C)OC([*])=O
- 1-O-alkylglycerol (MNXM413517; chebi:77997), C3H7O3*, charge 0, SMILES [*]OCC(O)CO
- a monoacyl-sn-glycero-3-phosphocholine (MNXM151802; chebi:84465), C8H18NO6P*2, charge 0, SMILES [*]OC[C@H](COP(=O)([O-])OCC[N+](C)(C)C)O[*]
- 1-O-alkyl-3-acylglycerol (MNXM413510; chebi:76225), C4H6O4*2, charge 0, SMILES [*]OCC(O)COC([*])=O

The same reaction in each source database:
- Rhea 44472: 1-O-alkylglycerol + a 1,2-diacyl-sn-glycero-3-phosphocholine = 1-O-alkyl-3-acylglycerol + a monoacyl-sn-glycero-3-phosphocholine
